Pathway: UMP biosynthesis via salvage pathway
Organism: Listeria monocytogenes serotype 4b (strain F2365)

Class: Pyrimidine metabolism

Sub-pathway: UMP from uracil
Step 1 of 1: Uracil phosphoribosyltransferase, gene upp (LMOf2365_2511), UniProt Q71WP0, EC 2.4.2.9
  UMP + diphosphate = 5-phospho-alpha-D-ribose 1-diphosphate + uracil [RHEA:13017]
  Cofactors: Mg(2+)
  Regulation: Allosterically activated by GTP.
  Evidence for the pathway: by sequence model

Sub-pathway: UMP from uridine
Step 1 of 1: Uridine kinase, gene udk (LMOf2365_1516), UniProt Q71ZH3, EC 2.7.1.48
  uridine + ATP = UMP + ADP + H(+) [RHEA:16825]
  cytidine + ATP = CMP + ADP + H(+) [RHEA:24674]
  Location: Cytoplasm
  Evidence for the pathway: by sequence model
